# SdaR regulon

Organism: Vibrio vulnificus CMCP6
Source: RegPrecise 3
Regulator type: Transcription factor
Regulation mode: activator
Size: 2 genes in 1 operons
Method: comparative genomics reconstruction; positions are relative to the first gene's start codon

Regulated operons:
- grtP-garK. Site: AATTGTGCAGATGCACAAAA at -129 (score 6.5). Genes: grtP (VV1_1655): D-glycerate transporter, GntP family; garK (VV1_1654): Glycerate kinase (EC 2.7.1.31).

Biological process: Glycerate utilization
Effector: D-glycerate
Regulator family: SdaR
Regulator locus tag: VV1_1656
Regulog: SdaR - Vibrionales
